benzene 1,2,4-trisphosphate
Homo sapiens, Comparative Toxicogenomics Database, MeSH C080376

Benzene 1,2,4-trisphosphate results in decreased activity of protein:
- INPP5A (PMID 18574825)

Interactions in context:
- benzene 1,2,4-trisphosphate inhibits the reaction [INPP5A protein results in increased metabolism of Inositol 1,4,5-Trisphosphate] (PMID 18574825)
